Organism: Rhodopirellula baltica (strain DSM 10527 / NCIMB 13988 / SH1)

Sub-pathway: D-glyceraldehyde 3-phosphate from glycerone phosphate
Step 1 of 1: Triosephosphate isomerase, gene tpiA (RB7095), UniProt Q7UP89, EC 5.3.1.1
  D-glyceraldehyde 3-phosphate = dihydroxyacetone phosphate [RHEA:18585]
  Location: Cytoplasm
  Function: Involved in the gluconeogenesis. Catalyzes stereospecifically the conversion of dihydroxyacetone phosphate (DHAP) to D-glyceraldehyde-3-phosphate (G3P).
  Evidence for the pathway: by sequence model

Sub-pathway: pyruvate from D-glyceraldehyde 3-phosphate
Step 2 of 5: Phosphoglycerate kinase, gene pgk (RB10500), UniProt Q7UEX1, EC 2.7.2.3
  (2R)-3-phosphoglycerate + ATP = (2R)-3-phospho-glyceroyl phosphate + ADP [RHEA:14801]
  Location: Cytoplasm
  Evidence for the pathway: by sequence model
Step 3 of 5: 2,3-bisphosphoglycerate-independent phosphoglycerate mutase, gene gpmI (RB8562), UniProt Q7UFG7, EC 5.4.2.12
  (2R)-2-phosphoglycerate = (2R)-3-phosphoglycerate [RHEA:15901]
  Cofactors: Mn(2+)
  Evidence for the pathway: by sequence model
Step 4 of 5: Enolase, gene eno (RB12381), UniProt Q7UIR2, EC 4.2.1.11
  (2R)-2-phosphoglycerate = phosphoenolpyruvate + H2O [RHEA:10164]
  Cofactors: Mg(2+)
  Location: Cytoplasm. Secreted. Cell surface
  Evidence for the pathway: by sequence model

Pathway: glycolysis (carbohydrate degradation) in Rhodopirellula baltica (strain DSM 10527 / NCIMB 13988 / SH1).
